MNXR160271: Phosphatidate phosphatase(14:0/20:4(5Z,8Z,11Z,14Z))

Reaction: 1,2-Diacyl-sn-glycerol(14:0/20:4(5Z,8Z,11Z,14Z)) (MNXM1091507) + phosphate (MNXM9) = 1-tetradecanoyl-2-5,8,11,14-eicosatetraenoyl-sn-glycerol-3-phosphate (MNXM1093521) + H2O (WATER)
Not balanced or not checked.
Compounds:
- 1,2-Diacyl-sn-glycerol(14:0/20:4(5Z,8Z,11Z,14Z)) (MNXM1091507; biggM:12dgr140204n6)
- phosphate (MNXM9; chebi:43474), HO4P, charge -2, SMILES [H]OP(=O)([O-])[O-]
- 1-tetradecanoyl-2-5,8,11,14-eicosatetraenoyl-sn-glycerol-3-phosphate (MNXM1093521; biggM:pa140204n6)
- H2O (WATER; mnx:WATER), H2O, charge 0, SMILES [H]O[H]

The same reaction in each source database:
- BiGG PAPA_MYRS_ARA_c (Phosphatidate phosphatase(14:0/20:4(5Z,8Z,11Z,14Z))): Phosphate + 1,2-Diacyl-sn-glycerol(14:0/20:4(5Z,8Z,11Z,14Z)) = H2O H2O + 1-tetradecanoyl-2-5,8,11,14-eicosatetraenoyl-sn-glycerol-3-phosphate
